Relations of Homo sapiens SH3GLB2 in Comparative Toxicogenomics Database, through Pathway Commons
Gene-to-gene relations here were derived automatically, often by joining two papers through a shared chemical. They need not mean that one gene acts on the other.

SH3GLB2 has its expression controlled by NOG [PMID 27188386].
SH3GLB2 is affected by 17beta-hydroxy-17-methylestra-4,9,11-trien-3-one [PMID 17010196]; 2,4-dibromophenyl 2,4,6-tribromophenyl ether [PMID 31675489]; 3,3',5,5'-tetrabromobisphenol A [PMID 31675489]; Mercury [PMID 16823088]; acrylamide [PMID 32763439]; aristolochic acid A [PMID 33212167]; bisphenol A [PMID 31675489]; bortezomib [PMID 20977926]; caffeine [PMID 35688186]; cisplatin [PMID 27392435]; cobalt dichloride [PMID 19376846, 24386269]; dorsomorphin [PMID 27188386]; formaldehyde [PMID 27905399]; ivermectin [PMID 32959892]; paracetamol [PMID 22230336]; potassium dichromate [PMID 23718831]; sunitinib [PMID 31533062]; valproic acid [PMID 26272509, 27188386].